Relations of Homo sapiens ZNF705G in Comparative Toxicogenomics Database, through Pathway Commons

ZNF705G is affected by 2,3,7,8-tetrachlorodibenzodioxine [PMID 29704546]; CH-223191 [PMID 29704546]; benzo[a]pyrene [PMID 27901495]; caffeine [PMID 35688186].